Cerebellin-1 (gene CBLN1, UniProt P63181, HMDBP12722); also called Precerebellin

Organism: Sus scrofa
Specific function: Required for synapse integrity and synaptic plasticity. During cerebellar synapse formation, essential for the matching and maintenance of pre- and post-synaptic elements at parallel fiber-Purkinje cell synapses, the establishment of the proper pattern of climbing fiber-Purkinje cell innervation, and induction of long-term depression at parallel fiber-Purkinje cell synapses. Plays a role as a synaptic organizer that acts bidirectionally on both pre- and post-synaptic components. On the one hand induces accumulation of synaptic vesicles in the pre-synaptic part by binding with NRXN1 and in other hand induces clustering of GRID2 and its associated proteins at the post-synaptic site through association of GRID2. NRXN1-CBLN1-GRID2 complex directly induces parallel fiber protrusions that encapsulate spines of Purkinje cells leading to accumulation of GRID2 and synaptic vesicles. Required for CBLN3 export from the endoplasmic reticulum and secretion (By similarity). NRXN1-CBLN1-GRID2 complex mediates the D-Serine-dependent long term depression signals and AMPA receptor endocytosis (By similarity). Essential for long-term maintenance but not establishment of excitatory synapses (By similarity). Inhibits the formation and function of inhibitory GABAergic synapses in cerebellar Purkinje cells (By similarity).The cerebellin peptide exerts neuromodulatory functions. Directly stimulates norepinephrine release via the adenylate cyclase/PKA-dependent signaling pathway; and indirectly enhances adrenocortical secretion in vivo, through a paracrine mechanism involving medullary catecholamine release.

Associated metabolites:
Cerebellin

Gene Ontology:
Biological process: maintenance of synapse structure; negative regulation of inhibitory synapse assembly; synapse organization
Cellular component: extracellular region; postsynaptic membrane

References:
PMID 2760624